RHEA:83955: an N(4)-{beta-D-GlcNAc-(1->2)-alpha-D-Man-(1->3)-[beta-D-GlcNAc-(1->4)]-[beta-D-GlcNAc-(1->2)-alpha-D-Man-(1->6)]-beta-D-Man-(1->4)-beta-D-GlcNAc-(1->4)-[alpha-L-Fuc-(1->6)]-beta-D-GlcNAc}-L-asparaginyl-[protein] + UDP-alpha-D-galactose = an N(4)-{beta-D-Gal-(1->4)-beta-D-GlcNAc-(1->2)-alpha-D-Man-(1->3)-[beta-D-GlcNAc-(1->4)]-[beta-D-GlcNAc-(1->2)-alpha-D-Man-(1->6)]-beta-D-Man-(1->4)-beta-D-GlcNAc-(1->4)-[alpha-L-Fuc-(1->6)]-beta-D-GlcNAc}-L-asparaginyl-[protein] + UDP + H(+)

Participants:
- an N(4)-{beta-D-GlcNAc-(1->2)-alpha-D-Man-(1->3)-[beta-D-GlcNAc-(1->4)]-[beta-D-GlcNAc-(1->2)-alpha-D-Man-(1->6)]-beta-D-Man-(1->4)-beta-D-GlcNAc-(1->4)-[alpha-L-Fuc-(1->6)]-beta-D-GlcNAc}-L-asparaginyl-[protein]: GENERIC:20274; reactive part an N(4)-{beta-D-GlcNAc-(1->2)-alpha-D-Man-(1->3)-[beta-D-GlcNAc-(1->4)]-[beta-D-GlcNAc-(1->2)-alpha-D-Man-(1->6)]-beta-D-Man-(1->4)-beta-D-GlcNAc-(1->4)-[alpha-L-Fuc-(1->6)]-beta-D-GlcNAc}-L-Asn residue (CHEBI:233533)
- UDP-alpha-D-galactose [UDP-α-D-galactose(2−)]: CHEBI:66914; formula C15H22N2O17P2, charge -2; SMILES O=c1ccn([C@@H]2O[C@H](COP(=O)([O-])OP(=O)([O-])O[C@H]3O[C@H](CO)[C@H](O)[C@H](O)[C@H]3O)[C@@H](O)[C@H]2O)c(=O)[nH]1
- an N(4)-{beta-D-Gal-(1->4)-beta-D-GlcNAc-(1->2)-alpha-D-Man-(1->3)-[beta-D-GlcNAc-(1->4)]-[beta-D-GlcNAc-(1->2)-alpha-D-Man-(1->6)]-beta-D-Man-(1->4)-beta-D-GlcNAc-(1->4)-[alpha-L-Fuc-(1->6)]-beta-D-GlcNAc}-L-asparaginyl-[protein]: GENERIC:20267; reactive part an N(4)-{beta-D-Gal-(1->4)-beta-D-GlcNAc-(1->2)-alpha-D-Man-(1->3)-[beta-D-GlcNAc-(1->4)]-[beta-D-GlcNAc-(1->2)-alpha-D-Man-(1->6)]-beta-D-Man-(1->4)-beta-D-GlcNAc-(1->4)-[alpha-L-Fuc-(1->6)]-beta-D-GlcNAc}-L-Asn residue (CHEBI:233507)
- UDP [UDP(3−)]: CHEBI:58223; formula C9H11N2O12P2, charge -3; SMILES O=c1ccn([C@@H]2O[C@H](COP(=O)([O-])OP(=O)([O-])[O-])[C@@H](O)[C@H]2O)c(=O)[nH]1
- H(+) [hydron]: CHEBI:15378; formula H, charge 1; SMILES [H+]
Reaction SMILES (left to right): *N[C@@H](CC(=O)N[C@@H]1O[C@H](CO[C@]2([H])O[C@@H](C)[C@@H](O)[C@@H](O)[C@@H]2O)[C@@H](O[C@@H]2O[C@H](CO)[C@@H](O[C@@H]3O[C@H](CO[C@H]4O[C@H](CO)[C@@H](O)[C@H](O)[C@@H]4O[C@@H]4O[C@H](CO)[C@@H](O)[C@H](O)[C@H]4NC(C)=O)[C@@H](O[C@@H]4O[C@H](CO)[C@@H](O)[C@H](O)[C@H]4NC(C)=O)[C@H](O[C@H]4O[C@H](CO)[C@@H](O)[C@H](O)[C@@H]4O[C@@H]4O[C@H](CO)[C@@H](O)[C@H](O)[C@H]4NC(C)=O)[C@@H]3O)[C@H](O)[C@H]2NC(C)=O)[C@H](O)[C@H]1NC(C)=O)C(*)=O.O=C1C=CN([C@@H]2O[C@H](COP(=O)([O-])OP(=O)([O-])O[C@H]3O[C@H](CO)[C@H](O)[C@H](O)[C@H]3O)[C@@H](O)[C@H]2O)C(=O)N1>>*N[C@@H](CC(=O)N[C@@H]1O[C@H](CO[C@]2([H])O[C@@H](C)[C@@H](O)[C@@H](O)[C@@H]2O)[C@@H](O[C@@H]2O[C@H](CO)[C@@H](O[C@@H]3O[C@H](CO[C@H]4O[C@H](CO)[C@@H](O)[C@H](O)[C@@H]4O[C@@H]4O[C@H](CO)[C@@H](O)[C@H](O)[C@H]4NC(C)=O)[C@@H](O[C@@H]4O[C@H](CO)[C@@H](O)[C@H](O)[C@H]4NC(C)=O)[C@H](O[C@H]4O[C@H](CO)[C@@H](O)[C@H](O)[C@@H]4O[C@@H]4O[C@H](CO)[C@@H](O[C@@H]5O[C@H](CO)[C@H](O)[C@H](O)[C@H]5O)[C@H](O)[C@H]4NC(C)=O)[C@@H]3O)[C@H](O)[C@H]2NC(C)=O)[C@H](O)[C@H]1NC(C)=O)C(*)=O.O=C1C=CN([C@@H]2O[C@H](COP(=O)([O-])OP(=O)([O-])[O-])[C@@H](O)[C@H]2O)C(=O)N1.[H+]
Status: approved, chemically balanced.

Enzymes curated in Swiss-Prot (4 proteins, 4 organisms):
- Homo sapiens (Human): B4GALT1, Beta-1,4-galactosyltransferase 1 (P15291; physiological direction left-to-right; experimental; PMID:29133956)
- Bos taurus (Bovine): B4GALT1, Beta-1,4-galactosyltransferase 1 (P08037; physiological direction left-to-right; by similarity)
- Mus musculus (Mouse): B4galt1, Beta-1,4-galactosyltransferase 1 (P15535; physiological direction left-to-right; by similarity)
- Rattus norvegicus (Rat): B4galt1, Beta-1,4-galactosyltransferase 1 (P80225; physiological direction left-to-right; by similarity)

Literature: PMID:29133956
